# HBL

Organism: Mus musculus
Source: PhosphoSitePlus disease-associated sites

Proteins with decreased modification (1):
- Cebpa (CCAAT/enhancer binding protein alpha): S193-p decreased (C/EBPa-dependent CSCs are observed in patients with aggressive hepatoblastoma and in patients with a predisposition for liver cancer.); PMID 29159818
